Functional roles, each with the reactions it catalyses.

Acetaldehyde dehydrogenase (EC 1.2.1.10)
  rxn00171: NAD + CoA + Acetaldehyde <=> NADH + Acetyl-CoA + H+
4-hydroxy-2-oxovalerate aldolase (EC 4.1.3.-)
  rxn00540: Pyruvate + Acetaldehyde <=> 4-Hydroxy-2-oxovalerate
2-keto-4-pentenoate hydratase (EC 4.2.1.-)
  rxn01893: H2O + Oxopent-4-enoate <=> 4-Hydroxy-2-oxovalerate
3-(3-hydroxy-phenyl)propionate hydroxylase (EC 1.14.13.-)
  rxn02416: NADH + O2 + H+ + Melilotate => H2O + NAD + 2,3-Dihydroxyphenylpropanoate
  rxn04601: NADH + O2 + H+ + Dihydro-3-coumaric acid => H2O + NAD + 2,3-Dihydroxyphenylpropanoate
  rxn04602: NADH + O2 + H+ + 3-Coumaric acid => H2O + NAD + 2,3-dihydroxicinnamic acid
2,3-dihydroxyphenylpropionate 1,2-dioxygenase (EC 1.13.11.-)
  rxn03038: O2 + 2,3-Dihydroxyphenylpropanoate => H+ + 2-Hydroxy-6-oxonona-2,4-diene-1,9-dioate
  rxn04603: O2 + 2,3-dihydroxicinnamic acid => H+ + 2-Hydroxy-6-ketononatrienedioate
2-hydroxy-6-ketonona-2,4-dienedioic acid hydrolase (EC 3.7.1.-)
  rxn01895: H2O + 2-Hydroxy-6-oxonona-2,4-diene-1,9-dioate => Succinate + H+ + Oxopent-4-enoate
  rxn04604: H2O + 2-Hydroxy-6-ketononatrienedioate => H+ + Fumarate + Oxopent-4-enoate
3-phenylpropionate dioxygenase, alpha subunit (EC 1.14.12.19)
  rxn04597: NADH + O2 + H+ + Phenylpropanoate => NAD + cis-3-(3-carboxyethyl)-3,5-cyclohexadiene-1,2-diol
  rxn04598: NADH + O2 + H+ + (E)-Cinnamate => NAD + cis-3-(3-Carboxyethenyl)-3,5-cyclohexadiene-1,2-diol
3-phenylpropionate dioxygenase, beta subunit (EC 1.14.12.19)
  rxn04597: NADH + O2 + H+ + Phenylpropanoate => NAD + cis-3-(3-carboxyethyl)-3,5-cyclohexadiene-1,2-diol
  rxn04598: NADH + O2 + H+ + (E)-Cinnamate => NAD + cis-3-(3-Carboxyethenyl)-3,5-cyclohexadiene-1,2-diol
2,3-dihydroxy-2,3-dihydro-phenylpropionate dehydrogenase (EC 1.3.1.-)
  rxn04599: NAD + cis-3-(3-carboxyethyl)-3,5-cyclohexadiene-1,2-diol => NADH + H+ + 2,3-Dihydroxyphenylpropanoate
  rxn04600: NAD + cis-3-(3-Carboxyethenyl)-3,5-cyclohexadiene-1,2-diol => NADH + H+ + 2,3-dihydroxicinnamic acid
3-phenylpropionate dioxygenase ferredoxin subunit
  rxn04597: NADH + O2 + H+ + Phenylpropanoate => NAD + cis-3-(3-carboxyethyl)-3,5-cyclohexadiene-1,2-diol
3-phenylpropionate dioxygenase ferredoxin--NAD(+) reductase component (EC 1.18.1.3)
  rxn04597: NADH + O2 + H+ + Phenylpropanoate => NAD + cis-3-(3-carboxyethyl)-3,5-cyclohexadiene-1,2-diol
Probable 3-phenylpropionic acid transporter
  rxn10133: H+ [outside] + Phenylpropanoate [outside] <=> H+ [inside] + Phenylpropanoate [inside]

These steps belong to the SEED subsystem Cinnamic Acid Degradation.
Class: Secondary Metabolism > Aromatic amino acids and derivatives